Organism: Homo sapiens
Source: OmniPath curated transcription factor targets

Targets, with the resources that list them (2):
- EGR1 (early growth response 1): KEGG
- ZNF225 (zinc finger protein 225): KEGG

Transcription factor: CCL5 (C-C motif chemokine ligand 5)
